A mathematical model (Homo sapiens)

Compartments: Fluid_phase (size 1) BTO:0000131

Species
- C3: initial 6; PR:000004900
- C3b: initial 0; PR:000004900; PR:000019178
- C3bB_closed: initial 0; PR:000005374; PR:000019178
- C3bB_open: initial 0; PR:000019178; PR:000005374
- C3bBb: initial 0; PR:000019178; PR:000019308; NCIT:C17123
- Bb: initial 0; PR:000005374; PR:000019308
- Factor_B: initial 2; PR:000005374
- Factor_D: initial 0.08; NCIT:C17123; PR:000005376

Reactions
1. C3_hydrolysis: C3 => C3b
   modifier: C3bBb (raises the rate)
   rate = Fluid_phase * Rate_Law_for_C3_hydrolysis(k1, C3, k2, C3bBb, k3)
   GO:0002020
2. C3bB_formation: C3b + Factor_B <=> C3bB_closed
   rate = Fluid_phase * (k4 * C3b * Factor_B - k5 * C3bB_closed)
   GO:0005488
3. C3bB_conformational_change: C3bB_closed <=> C3bB_open
   rate = Fluid_phase * (k9 * C3bB_closed - k10 * C3bB_open)
4. C3_convertase_formation: C3bB_open => C3bBb
   modifier: Factor_D (raises the rate)
   rate = Fluid_phase * Rate_Law_for_C3_convertase_formation(k7, Factor_D, C3bB_open, k8)
   GO:0002020
5. C3_convertase_decay: C3bBb => C3b + Bb
   rate = Fluid_phase * k6 * C3bBb
6. C3_synthesis: (nothing) => C3
   rate = Fluid_phase * Constant_flux__irreversible(ks1)
7. C3_degradation: C3 => (nothing)
   rate = Fluid_phase * d1 * C3
8. Factor_B_synthesis: (nothing) => Factor_B
   rate = Fluid_phase * Constant_flux__irreversible(ks2)
9. Factor_B_degradation: Factor_B => (nothing)
   rate = Fluid_phase * d2 * Factor_B

Functions
- Constant_flux__irreversible(v) = v
- Rate_Law_for_C3_hydrolysis(k1, C3, k2, C3bBb, k3) = k1 * C3 + k2 * C3bBb * C3 / (k3 + C3)
- Rate_Law_for_C3_convertase_formation(k7, FD, C3bB_open, k8) = k7 * FD * C3bB_open / (k8 + C3bB_open)

Parameters
k1 = 0.0001 1/min; k2 = 107 1/min; k3 = 5.86 umol; k4 = 0.816 1/(umol*min); k5 = 6.9 1/min; k6 = 0.46 1/min; k7 = 130 1/min; k8 = 0.72 umol; k9 = 0.33 1/min; k10 = 0.1068 1/min; ks1 = 0.00316 umol/min; ks2 = 0.000789 umol/min
d1 = 0.000392 1/min; d2 = 0.000333 1/min

This is Bakshi2020 - Truncated minimal model of alternative pathway of complement system (BioModels BIOMD0000001016).

Organism: Homo sapiens
Publication: PMID 32062771
Annotated as: DOID:626, PW:0000505, GO:0045087, GO:0030451

This model is based on the publication: "Mathematical Modelling of Alternative Pathway of Complement System". Suruchi Bakshi, Fraser Cunningham, Eva-Maria Nichols, Marta Biedzka-Sarek, Jessica Neisen, Sebastien Petit-Frere, Christina Bessant, Loveleena Bansal, Lambertus A Peletier, Stefano Zamuner, Piet H van der Graaf DOI: 10.1007/s11538-020-00708-z
Comment: This model is based on the truncated minimal model equations (Eq. B.1) from the manuscript, which simulate depletion of factor H.
Abstract: The complement system (CS) is an integral part of innate immunity and can be activated via three different pathways. The alternative pathway (AP) has a central role in the function of the CS. The AP of complement system is implicated in several human disease pathologies. In the absence of triggers, the AP exists in a time-invariant resting state (physiological steady state). It is capable of rapid, potent and transient activation response upon challenge with a trigger. Previous models of AP have focused on the activation response. In order to understand the molecular machinery necessary for AP activation and regulation of a physiological steady state, we built parsimonious AP models using experimentally supported kinetic parameters. The models further allowed us to test quantitative roles played by negative and positive regulators of the pathway in order to test hypotheses regarding their mechanisms of action, thus providing more insight into the complex regulation of AP.